Pathway: N-acetylneuraminate degradation
Organism: Bacillus mycoides (strain KBAB4) (Bacillus weihenstephanensis)

Class: Amino-sugar metabolism

Sub-pathway: D-fructose 6-phosphate from N-acetylneuraminate
Step 5 of 5: Glucosamine-6-phosphate deaminase, gene nagB (BcerKBAB4_3883), UniProt A9VFF7, EC 3.5.99.6
  alpha-D-glucosamine 6-phosphate + H2O = beta-D-fructose 6-phosphate + NH4(+) [RHEA:12172]
  Function: Catalyzes the reversible isomerization-deamination of glucosamine 6-phosphate (GlcN6P) to form fructose 6-phosphate (Fru6P) and ammonium ion.
  Evidence for the pathway: by sequence model
